GAS1 (growth arrest-specific 1)
Signalling relations curated in SPIKE. Organism: Homo sapiens.

Interacts with: SHH [PMID 11572986]